A biochemical reaction

Equation
Se-Methyl-L-selenocysteine + H2O <=> Pyruvate + Ammonia + Methaneselenol

Compounds
- H2O (C00001, H2O)
- Ammonia (C00014, NH3)
- Pyruvate (C00022, C3H4O3)
- Se-Methyl-L-selenocysteine (C05689, C4H9NO2Se)
- Methaneselenol (C05703, CH4Se)

Substrate-product pairs
- Se-Methyl-L-selenocysteine / Methaneselenol (RC01210)
- Pyruvate / Se-Methyl-L-selenocysteine (RC01245)

Pathways
- Selenocompound metabolism (map00450)
- Metabolic pathways (map01100)

This reaction is Se-methyl-L-selenocysteine methaneselenol-lyase (deaminating; pyruvate-forming).
KEGG reaction R09366

Enzymes
- cystathionine gamma-lyase (EC 4.4.1.1)
- cysteine-S-conjugate beta-lyase (EC 4.4.1.13)

Orthologs
- kynurenine---oxoglutarate transaminase / cysteine-S-conjugate beta-lyase / glutamine---phenylpyruvate transaminase (CCBL, K00816): human KYAT3, KYAT1
- cystathionine gamma-lyase (CTH, K01758): human CTH; budding yeast CYS3
